Complex: DNAJB1-HSPA4-HSPA8 complex
Species: Homo sapiens
Database: CORUM
Description: This complex disassembles amyloids within minutes via combined fibril fragmentation and depolymerization (PMID:26300264).
Synonyms: Hsc70-DNAJB1-Apg2 complex
Functions: cellular component disassembly
Cell line: amyloid fibrils
Purification: cosedimentation through density gradient
Reference: PMID 26300264

Subunits (3):
- DNAJB1 (DnaJ heat shock protein family (Hsp40) member B1): DnaJ homolog subfamily B member 1
- HSPA4 (heat shock protein family A (Hsp70) member 4): Heat shock 70 kDa protein 4
- HSPA8 (heat shock protein family A (Hsp70) member 8): Heat shock cognate 71 kDa protein
